Reaction: aldehydo-D-mannose (MNXM1105806) = H2O (WATER)
Not balanced or not checked.

The same reaction in each source database:
- ModelSEED: H2O = MANNOSE

Names: exo-1,2-1,6-alpha-mannosidase; (1->2)-(1->6)-alpha-D-mannan D-mannohydrolase; 1,2-1,6-alpha-D-mannan D-mannohydrolase; 3.2.1.137-RXN.c; mannan exo-1,2-1,6-alpha-mannosidase
EC numbers: 3.2.1.137 (mannan exo-1,2-1,6-alpha-mannosidase)
Source identifiers: ModelSEED rxn17917
MetaNetX MNXR174328
